Hypothesized molecular mechanism of FUT3 modulates the ER stress pathway to enhance survival of CRC cells under restricted glucose conditions
FUT3 mediated GRP78 fucosylation promotes colorectal cancer survival and proliferation under glucose restriction via PERK/ATF4/STC2 axis. Kaiwen Qin, et al. NPJ Precis Oncol. 2026;10(NA). PMC12800243, F8

This molecular mechanism figure is created with BioRender.com

Text mining of the figure suggests these Homo sapiens genes: FUT3, ATF4, EIF2A, STC2
